PI3K–PKCλ–AMPAR signalling pathway
PKCλ: a new player in LTP coming to the rescue of PKCζ's faltering role in LTP?. Lucas Matt, et al. EMBO J. 2013 May 15;32(10):1348-1349. PMC3655469, F1

The PI3K–PKCλ–AMPAR signalling pathway. The centre of the figure depicts a GluA1/A2 heterotetrameric AMPAR, which accounts for ∼80% of hippocampal AMPARs. PI3K binds to residues 833–853 in the cytosolic C terminus of the AMPAR GluA2 subunit for localized postsynaptic signalling (). p62 binds with its atypical PKC interaction domain (AID) to the N-terminal regulatory region of PKCλ and with its Zn finger domain to the second intracellular loop of GluA1 (). Ca2+ influx via the NMDAR during high-frequency synaptic transmission can activate PIP3K via calmodulin (CaM) (). The consequent production of PIP3,4,5 stimulates PKCλ, which might act in part by phosphorylating S818 on GluA1. How high-frequency activity augments the p62/PKCλ–AMPAR interaction is unclear.

Automatic matches of the figure's words to Homo sapiens gene names (unchecked): PIK3CA, PIK3CB, PIK3CD, PIK3CG, PIK3R3, PIK3R4, PIK3R5, PIK3R6, PIK3R1, PIK3R2, GTF2H1, SQSTM1, KHDRBS1, NUP62, DCTN4, PRKCA, CALM1, CALM2, CALM3, KRIT1, CAMKMT
